MNXR115625: N-acylglucosamine-6-phosphate 2-epimerase

Reaction: an N-acyl-D-glucosamine 6-phosphate (MNXM737374) = an N-acyl-alpha-D-mannosamine 6-phosphate (MNXM8461)
Not balanced or not checked.
Compounds:
- an N-acyl-D-glucosamine 6-phosphate (MNXM737374; chebi:57599), C7H11NO9P*, charge -2, SMILES [*]C(=O)N[C@@H]1[C@@H](O)[C@H](O)[C@@H](COP(=O)([O-])[O-])O[C@H]1O
- an N-acyl-alpha-D-mannosamine 6-phosphate (MNXM8461; metacycM:CPD-841), C7H11NO9P*, charge -2, SMILES [*]C(=O)N[C@H]1[C@@H](O)[C@H](O)[C@@H](COP(=O)([O-])[O-])O[C@@H]1O
EC numbers: 5.1.3.9 (N-acylglucosamine-6-phosphate 2-epimerase)

The same reaction in each source database:
- MetaCyc 5.1.3.9-RXN: an N-acyl-D-glucosamine 6-phosphate <=> an N-acyl-alpha-D-mannosamine 6-phosphate
- ModelSEED rxn18980 (N-acylglucosamine-6-phosphate 2-epimerase; 5.1.3.9-RXN.c; N-acyl-D-glucosamine-6-phosphate 2-epimerase; acylglucosamine phosphate 2-epimerase; acylglucosamine-6-phosphate 2-epimerase): CPD-1062 = CPD-841
